MetaCyc pathway class: Coumarin Phytoalexin Biosynthesis

ModelSEED biochemistry holds 3 reactions in this class.

Broader classes: Coumarin Biosynthesis; Polyketide Biosynthesis; Phytoalexin Biosynthesis; Phenylpropanoid Derivative Biosynthesis; Secondary Metabolite Biosynthesis

Reactions placed directly in the class:
rxn04368 | R06510 | Acetyl-CoA + 2 H+ + 2 Malonyl-CoA <=> 3 CoA + 2 CO2 + Triacetate lactone
rxn24287 | RXN-7405.c | NADPH + Acetyl-CoA + 5 H+ + 4 Malonyl-CoA => H2O + NADP + 5 CoA + 4 CO2 + 6-Hydroxymellein
rxn02765 | S-Adenosyl-L-methionine:6-hydroxymellein 6-O-methyltransferase | S-Adenosyl-L-methionine + 6-Hydroxymellein <=> S-Adenosyl-homocysteine + H+ + 6-Methoxymellein | EC 2.1.1.108